Drug: Strychnine nitrate
KEGG drug D10470

## Properties
* Formula: C21H22N2O2. HNO3
* Exact mass: 397.1638
* Mol weight: 397.42

## Efficacy
* Convulsant inducer, Rodenticide, Glycine receptor alpha-1 antagonist

## Targets
* GLRA1

## Pathways of the targets
* Neuroactive ligand-receptor interaction (hsa04080)

## Classification
* Risk category of Japanese OTC drugs > First-class OTC drugs > Inorganic and organic chemicals > Strychnine
* Target-based classification of drugs > Ion channels > Ligand-gated ion channels > Glycine > GLRA1

## Comment
* See

## Cross-references
* CAS: 66-32-0
* PubChem: 172232563
